Agonism, Estrogen receptor leads to Increased, Non-genomic signaling
Key event relationship 3530, AOP-Wiki
Upstream event: Agonism, Estrogen receptor
Downstream event: Increased, Non-genomic signaling

Part of:
- Estrogen receptor activation leading to breast cancer (AOP 200)